MNXR184997: crotonyl-CoA carboxylase/reductase

Reaction: acryloyl-CoA (MNXM1364005) + CO2 (MNXM13) + NADPH (MNXM738702) = NADP(+) (MNXM5) + (R)-methylmalonyl-CoA (MNXM738783)
Mass and charge balanced.
Compounds:
- acryloyl-CoA (MNXM1364005; chebi:57367), C24H34N7O17P3S, charge -4, SMILES C=CC(=O)SCCNC(=O)CCNC(=O)[C@H](O)C(C)(C)COP(=O)([O-])OP(=O)([O-])OC[C@H]1O[C@@H](N2C=NC3=C2N=CN=C3N)[C@H](O)[C@@H]1OP(=O)([O-])[O-]
- CO2 (MNXM13; chebi:16526), CO2, charge 0, SMILES O=C=O
- NADPH (MNXM738702; chebi:57783), C21H26N7O17P3, charge -4, SMILES NC(=O)C1=CN([C@@H]2O[C@H](COP(=O)([O-])OP(=O)([O-])OC[C@H]3O[C@@H](N4C=NC5=C4N=CN=C5N)[C@H](OP(=O)([O-])[O-])[C@@H]3O)[C@@H](O)[C@H]2O)C=CC1
- NADP(+) (MNXM5; chebi:58349), C21H25N7O17P3, charge -3, SMILES NC(=O)C1=CC=C[N+]([C@@H]2O[C@H](COP(=O)([O-])OP(=O)([O-])OC[C@H]3O[C@@H](N4C=NC5=C4N=CN=C5N)[C@H](OP(=O)([O-])[O-])[C@@H]3O)[C@@H](O)[C@H]2O)=C1
- (R)-methylmalonyl-CoA (MNXM738783; chebi:57326), C25H35N7O19P3S, charge -5, SMILES C[C@H](C(=O)[O-])C(=O)SCCNC(=O)CCNC(=O)[C@H](O)C(C)(C)COP(=O)([O-])OP(=O)([O-])OC[C@H]1O[C@@H](N2C=NC3=C2N=CN=C3N)[C@H](O)[C@@H]1OP(=O)([O-])[O-]
EC numbers: 1.3.1.85 (crotonyl-CoA carboxylase/reductase)

The same reaction in each source database:
- MetaCyc RXN-18384: (R)-methylmalonyl-CoA + NADP+ <= acryloyl-CoA + CO2 + NADPH
- ModelSEED rxn43157: NADP + L-methylmalonyl-CoA = NADPH + CO2 + Acrylyl-CoA
